Betaine biosynthesis via choline pathway in Yersinia pseudotuberculosis serotype IB (strain PB1/+)

Class: Amine and polyamine biosynthesis

Regulator: HTH-type transcriptional regulator BetI, gene betI (YPTS_1277), UniProt B2K8U6
  Function: Repressor involved in the biosynthesis of the osmoprotectant glycine betaine. It represses transcription of the choline transporter BetT and the genes of BetAB involved in the synthesis of glycine betaine (By similarity).

Sub-pathway: betaine aldehyde from choline (cytochrome c reductase route)
Step 1 of 1: Oxygen-dependent choline dehydrogenase, gene betA (YPTS_1275), UniProt B2K8U4, EC 1.1.99.1, 1.2.1.8
  choline + A = betaine aldehyde + AH2 [RHEA:17433]
  betaine aldehyde + NAD(+) + H2O = glycine betaine + NADH + 2 H(+) [RHEA:15305]
  Cofactors: FAD
  Evidence for the pathway: by sequence model

Sub-pathway: betaine from betaine aldehyde
Step 1 of 1: Betaine aldehyde dehydrogenase, gene betB (YPTS_1276), UniProt B2K8U5, EC 1.2.1.8
  betaine aldehyde + NAD(+) + H2O => glycine betaine + NADH + 2 H(+) [RHEA:15305]
  Cofactors: K(+)
  Function: Involved in the biosynthesis of the osmoprotectant glycine betaine. Catalyzes the irreversible oxidation of betaine aldehyde to the corresponding acid.
  Evidence for the pathway: by sequence model
